Relations of Homo sapiens RN7SL63P in Comparative Toxicogenomics Database, through Pathway Commons

RN7SL63P is affected by testosterone [PMID 33359661].